Glucagon’s Metabolic Action in Health and Disease
Glucagon’s Metabolic Action in Health and Disease. Anja Zeigerer, et al. Compr Physiol. ;11(2):1759-1783. PMC8513137, F4

Glucagon effects on hepatic glucose and lipid metabolism. Activation of glucagon receptor by glucagon in hepatocyte stimulates adenylate cyclase-/cAMP-/PKA-dependent phosphorylation of Creb and dephosphorylation/nuclear translocation of Crtc2. p-Creb induces transcription of gluconeogenic genes G6Pase and Pck1. PKA activates phosphorylase synthase and inhibits glycogen synthase, thus stimulating glycogen breakdown. In addition, PKA activates FBPase2 and inhibits PFK-1 and pyruvate kinase, thereby enhancing gluconeogenesis and inhibiting glycolysis. By AC dependent inhibition of SIK2, glucagon stimulates activation of p300, which facilitates transcription of gluconeogenic genes. p-CREB induces transcription of Ppar-α that enhances transcription of β-oxidation genes Cpt1 and Mcad. ATP to cAMP conversion leads to enhanced AMP/ATP ratio leading to AMPK activation and inhibition of ACC. This results in inhibiting the conversion of acetyl-CoA to malonyl-CoA by ACC and subsequent decreases the lipid synthesis pathway. As a consequence malonyl-CoA formation is reduced which induces an accumulation of Cpt1. Cpt1 enhances fatty acyl-CoA transport into mitochondria and induces β-oxidation. In addition, glucagon stimulates AMPK and mitochondrial IP3R1 further activating β-oxidation. Acetyl-CoA subsequently enters Krebs cycle for ketone body formation during prolonged starvation. Abbreviations, AC, adenylyl cyclase; cAMP, cyclic adenosine monophosphate; PKA, protein kinase A; Creb, cAMP-responsive element-binding protein; G6Pase, glucose 6 phosphatase; Pck1, phosphoenol pyruvate carboxykinase 1; FBPase 2, fructose 2,6-bisphosphatase; PFK-1, phospho-fructokinase 1; Crtc2, Creb-regulated transcription coactivator 2; SIK2, salt-inducible kinase 2; Ppar-α, peroxisome proliferator-activated receptor alpha; Cpt1, carnitine palmitoyltransferase 1; Mcad, medium-chain acyl-CoA dehydrogenase; ATP, adenosine triphosphate; AMP, adenosine monophosphate; AMPK, AMP-activated protein kinase; ACC, acetyl-CoA carboxylase; IP3R1, inositol triphosphate receptor 1; FFA, free fatty acid; TAG, tri-acyl glycerol; VLDL, very low-density-lipoprotein; LCAD, long-chain acyl-CoA dehydrogenase.

Text mining of the figure suggests these Homo sapiens genes: GCGR, SIK2, CRTC2, PCK1, ACY1
